MNXR143127: Geranylgeranyltransferase (liver)

Reaction: 10 (2Z,6E,10E)-geranylgeranyl diphosphate + 176 isopentenyl diphosphate = 176 diphosphate + Dehydrodolichol diphosphate, human liver homolog
Not balanced or not checked.

The same reaction in each source database:
- BiGG GGT_L (Geranylgeranyltransferase (liver)): 17.6 Diphosphate + 0.1 Dehydrodolichol diphosphate, human liver homolog = 17.6 Isopentenyl diphosphate + Trans,trans,cis-Geranylgeranyl diphosphate
